Organism: Bos taurus (Bovine)

Sub-pathway: N-acetylputrescine from putrescine
Step 1 of 1: Diamine acetyltransferase 1, gene SAT1, UniProt Q3T0Q0, EC 2.3.1.57
  an alkane-alpha,omega-diamine + acetyl-CoA => an N-acetylalkane-alpha,omega-diamine + CoA + H(+) [RHEA:11116]
  spermidine + acetyl-CoA => N(1)-acetylspermidine + CoA + H(+) [RHEA:28150]
  spermine + acetyl-CoA => N(1)-acetylspermine + CoA + H(+) [RHEA:33099]
  Location: Cytoplasm, cytosol
  Function: Enzyme which catalyzes the acetylation of polyamines. Substrate specificity: norspermidine = spermidine >> spermine > N(1)-acetylspermine. This highly regulated enzyme allows a fine attenuation of the intracellular concentration of polyamines. Also involved in the regulation of polyamine transport out of cells. Also acts on 1,3-diaminopropane and 1,5-diaminopentane.
  Evidence for the pathway: by similarity

Pathway: putrescine degradation (amine and polyamine degradation) in Bos taurus (Bovine).
